Therapeutic targets for intracerebral hemorrhage-associated inflammation: An update
Potential therapeutic targets for intracerebral hemorrhage-associated inflammation: An update. Honglei Ren, et al. J Cereb Blood Flow Metab. 2020 Sep;40(9):1752-1768. PMC7446569, F2

Mast cells (MCs) might be some of the central mediators of inflammatory responses. MCs are normal resident cells in the leptomeninges and brain structures surrounding blood vessels. After the onset of intracerebral hemorrhage (ICH), MCs rapidly respond by degranulating and releasing preformed and stored mediators including histamine, serotonin, heparin, TNF-α, and other cytokines. MC-derived granules can activate both microglia and astrocytes as well as exacerbate neuronal necrosis and apoptosis. For example, MC-derived tryptase induces microglial activation and secretion of pro-inflammatory factors via the protease-activated receptor 2 signaling pathway; MC-derived histamine stimulates microglial activation and the subsequent production of pro-inflammatory factors. MC proteases activate astrocytes and cause the release of IL-33 by activating p38, ERK1/2 MAPKs, and the NF-κB signaling pathway. In turn, activated microglia and astrocytes further stimulate MCs to release histamine, IL-6, and TNF-α. The interaction between MCs and oligodendrocytes is still unclear. The MC–microglia–astrocyte network amplifies the cascade of inflammatory responses and aggravates neuronal necrosis and apoptosis after ICH.

Possible Homo sapiens genes, matched automatically to the figure's text: NLRP5, RICTOR, IL33, ERVK-8, ERVK-10, ERVK-9, ERVK-21, ERVK-18, ERVK-25, ERVK-24, ERVK-19, TNF, SPACA9, SPG21, ATP8A2, TPSAB1, TPSB2, TPSD1, TPSG1, IL6
